MNXR135493: Acyl-CoA:isopenicillin N N-acyltransferase

Reaction: isopenicillin N (MNXM1192) + Acyl-CoA (MNXM729261) + H2O (WATER) = L-2-aminoadipate (MNXM1368894) + CoA (MNXM727276) + penam (MNXM73074)
Not balanced or not checked.
Compounds:
- isopenicillin N (MNXM1192; chebi:58399), C14H20N3O6S, charge -1, SMILES CC1(C)S[C@@H]2[C@H](NC(=O)CCC[C@H]([NH3+])C(=O)[O-])C(=O)N2[C@H]1C(=O)[O-]
- Acyl-CoA (MNXM729261; seedM:cpd11611), C22H31N7O17P3S*, charge -4, SMILES [*]C(=O)SCCNC(=O)CCNC(=O)[C@H](O)C(C)(C)COP(=O)([O-])OP(=O)([O-])OC[C@H]1O[C@@H](N2C=NC3=C(N)N=CN=C32)[C@H](O)[C@@H]1OP(=O)([O-])[O-]
- H2O (WATER; mnx:WATER), H2O, charge 0, SMILES [H]O[H]
- L-2-aminoadipate (MNXM1368894; chebi:58672), C6H10NO4, charge -1, SMILES [NH3+][C@@H](CCCC(=O)[O-])C(=O)[O-]
- CoA (MNXM727276; chebi:57287), C21H32N7O16P3S, charge -4, SMILES CC(C)(COP(=O)([O-])OP(=O)([O-])OC[C@H]1O[C@@H](N2C=NC3=C2N=CN=C3N)[C@H](O)[C@@H]1OP(=O)([O-])[O-])[C@@H](O)C(=O)NCCC(=O)NCCS
- penam (MNXM73074; chebi:35991), C5H7NOS, charge 0, SMILES O=C1C[C@H]2SCCN12
EC numbers: 2.3.1.164 (isopenicillin-N N-acyltransferase)

The same reaction in each source database:
- ModelSEED rxn07098 (Acyl-CoA:isopenicillin N N-acyltransferase; R06361): H2O + Isopenicillin N + Acyl-CoA = CoA + H+ + L-2-Aminoadipate + Penam
